SIRTUIN 3, ENDOTHELIAL METABOLIC REPROGRAMMING AND HEART FAILURE WITH PRESERVED EJECTION FRACTION
SIRTUIN 3, ENDOTHELIAL METABOLIC REPROGRAMMING AND HEART FAILURE WITH PRESERVED EJECTION FRACTION. Heng Zeng, et al. J Cardiovasc Pharmacol. ;74(4):315-323. PMC6778014

miRNA-gene-network associated with SIRT3 ablation from the microarray data. Pathway analysis was performed with a statistical cutoff of p <0.02. Green trapezoid represents downregulated miRNA, and red trapezoid represents upregulated miRNA. There were two highly interconnected networks associated with endothelial SIRT3 deletion.A, Network 1 is involved in the regulation Smad2/3, TGF-β1, and TP53. The red circle represents upregulated genes.B, Network 2 is associated with DICER1, AGO2, TNFSF12, and Notch signaling. The red circle represents upregulated genes.

Candidate Homo sapiens genes, from OCR of the figure and alias matching: TGFB1, TGFB2, TGFB3, TP53, BRAF
